LIF
Type: protein
Organism: Homo sapiens
Identifier: P15018
Protein name: Leukemia inhibitory factor

Curated causal relations that act on it:
- Activated PSC (phenotype) up-regulates LIF.
  Evidence (PMID 30996350; Homo sapiens, pancreatic cancer cell): We reveal that leukemia inhibitory factor (LIF) is a key paracrine factor from activated PSCs acting on cancer cells.
- NODAL (Nodal homolog) increases the expression of LIF by transcriptional regulation (indirect).
  Evidence (PMID 20383200; Homo sapiens, GBM-8401 cell; Regulation): Nodal induced LIF and Cripto-1 expressions through Smad2 signaling pathway.
- ZBTB46 (Zinc finger and BTB domain-containing protein 46) increases the expression of LIF by transcriptional regulation.
  Evidence (PMID 30962287; Homo sapiens, pancreatic cancer cell): ZBTB46 binds directly to the LIF regulatory sequence and enhances its transcription. Our study confirmed a novel positive association between ZBTB46 activity and LIF levels in prostate cancer tissues and cells. Under androgen regulation, low levels of ZBTB46 are an essential transcriptional factor for maintaining LIF-STAT3 signaling, while the loss of androgen signaling or inhibition of AR signaling causes LIF-enhanced therapeutic resistance and CRPC characteristics through the upregulation of ZBTB46. We also found that LIF activation drives malignant progression and NE-like reprogramming in prostate cancer by activating STAT3 signaling.